MNXR133018: aldehyde dehydrogenase (NAD(+))

Reaction: NADH + 2,4-Dinitrobenzoate + 2 H(+) = 2,4-Dinitrobenzaldehyde + NAD(+) + H2O
Mass and charge balanced.
Compounds:
- NADH (MNXM10; chebi:57945), C21H27N7O14P2, charge -2, SMILES NC(=O)C1=CN([C@@H]2O[C@H](COP(=O)([O-])OP(=O)([O-])OC[C@H]3O[C@@H](N4C=NC5=C4N=CN=C5N)[C@H](O)[C@@H]3O)[C@@H](O)[C@H]2O)C=CC1
- 2,4-Dinitrobenzoate (MNXM165617; sabiorkM:20901), C7H3N2O6, charge -1, SMILES O=C([O-])C1=C([N+](=O)[O-])C=C([N+](=O)[O-])C=C1
- H(+) (MNXM1; mnx:PROTON), H, charge 1, SMILES [H+]
- 2,4-Dinitrobenzaldehyde (MNXM165616; sabiorkM:20900), C7H4N2O5, charge 0, SMILES O=CC1=C([N+](=O)[O-])C=C([N+](=O)[O-])C=C1
- NAD(+) (MNXM8; chebi:57540), C21H26N7O14P2, charge -1, SMILES NC(=O)C1=CC=C[N+]([C@@H]2O[C@H](COP(=O)([O-])OP(=O)([O-])OC[C@H]3O[C@@H](N4C=NC5=C4N=CN=C5N)[C@H](O)[C@@H]3O)[C@@H](O)[C@H]2O)=C1
- H2O (WATER; mnx:WATER), H2O, charge 0, SMILES [H]O[H]
EC numbers: 1.2.1.3 (aldehyde dehydrogenase (NAD(+)))

The same reaction in each source database:
- SABIO-RK 6875: NAD+ + H2O + 2,4-Dinitrobenzaldehyde = NADH + H+ + 2,4-Dinitrobenzoate
